microRNA 888
KEGG ortholog K17142
Symbol: MIR888

Genes in model organisms:
Homo sapiens (human): MIR888
